Organism: Homo sapiens
Source: Vesiclepedia, tissue

Members (137):
- A2M, ABCA4, ACOT9, ACTA1, ACTB, ACTG1, ACTN2, ADAMTS13, ALB, ALDOA, ANXA2, APEX1, APOA1, ARGLU1, ASS1, ATP5F1B, BARD1, BIRC6, BLK, C3, CALM1, CALM2, CALM3, CCDC28A, CD9, CENPE, CETN2, CFAP45, COL19A1, CSNK2A2, CUL3, CUL5, DHX9, DNAJC28, DNAJC7, DOCK7, DPYSL3, DSP, EEF2, EIF2S1, EIF3A, ENO1, ERBB2, FGA, FGB, FGF2, FRMPD1, FUBP1, GAPDH, GFAP
- GHRH, GPNMB, GPR107, GSN, GTPBP4, H2AC12, H2AC15, H2AZ1, H2BC11, H3C11, HBA2, HBB, HNF4A, HNRNPDL, HNRNPM, HNRNPU, HPX, HSP90AB1, HSPA1A, HSPA1B, HSPA5, HSPA8, HSPB1, HSPD1, IDH1, JCHAIN, KCNQ2, KHDRBS1, KHSRP, KIF16B, KRT1, KRT10, KRT14, KRT2, KRT8, KRT9, L1CAM, LFNG, LTBP4, MCM8, MMRN1, MYH10, MYH9, MYO1D, NDUFAF4, NEB, NEBL, NEDD9, NRIP3, P4HB
- PCMTD2, PCNT, PDE6A, PHGDH, PITPNA, PKM, PLK2, PSMB3, PSMC5, PYGB, RAB1B, RDX, RFC1, RNASE11, RNF115, RPLP2, RPS3, SCEL, SERPINA7, SET, SMARCA1, SMC1A, SOST, SPTBN1, SSX2, STON1, STXBP3, SUV39H2, SYNCRIP, TDRD3, TMLHE, TMPO, TPPP2, UCN3, YWHAZ, ZNF25, ZSCAN16

Category: Medulloblastoma cells